GORASP2
Type: protein
Organism: Homo sapiens
Identifier: Q9H8Y8
Protein name: Golgi reassembly-stacking protein 2

Curated causal relations that act on it:
1. MAPK1 (Mitogen-activated protein kinase 1) acts, with unknown effect, on GORASP2 by phosphorylation at Thr225 (QMAGTPItPLKDGFT).
  Evidence (PMID 11408587; Homo sapiens, HeLa cell): Furthermore, ERK2 directly phosphorylated GRASP55 on the same residues that generated the MPM2 phospho-epitope. The obvious next challenge is to demonstrate the precise role of these phosphorylation events.